Candidate Homo sapiens genes, from OCR of the figure and alias matching: FSHR, LPL, RARB, RDH10, DGAT2, FAS

Caption: FSH and obesity. FSH upregulates FSHR in adipocytes, and consequently affects multiple genes expression, which in turn triggers lipogenesis over various pathway including retinoic acid metabolism, fatty acid metabolism, insulin resistance, inflammation and adipose tissue dysfunction. FSH activates Ca2+ and then activates CREB-PPARγ/C/EBPα/FAS/Lpl/perilinpin signaling pathway for lipid biosynthesis. Meanwhile, FSH reduces thermogenesis and beiging by reducing cAMP, Ucp1 and mitochondrial density.
Paper: Roles of follicle stimulating hormone and its receptor in human metabolic diseases and cancer. Di Sun, et al. Am J Transl Res. 2020;12(7):3116-3132. PMC7407683, F2
Pathway figure: FSH and obesity
